SREK1 (Homo sapiens): relations recorded in Comparative Toxicogenomics Database
This database curates links between chemicals and genes. Its gene-to-gene pairs are inferred by rule, often only because both genes are linked to the same chemical, so the cited papers may not show a direct effect.

SREK1 has its expression controlled by NOG [PMID 27188386].
SREK1 has its state changed by OGA.
SREK1 is affected by 17beta-estradiol [PMID 22574217]; 2-methylcholine [PMID 21179406]; CGP 52608 [PMID 28238834]; N(alpha)-methyl-L-tryptophan [PMID 31054353]; N-methyl-4-phenylpyridinium [PMID 24810058]; Resveratrol [PMID 23557933]; Vincristine [PMID 23649840]; acrolein [PMID 32699268, 32845096]; aflatoxin B1 [PMID 27153756]; alpha-pinene [PMID 32699268]; aristolochic acid A [PMID 33212167]; benzatropine [PMID 34122009]; cadmium atom [PMID 23369406]; cadmium dichloride [PMID 26472689]; caffeine [PMID 35688186]; copper(II) sulfate [PMID 19549813]; dorsomorphin [PMID 27188386]; enzyme inhibitor [PMID 23301498]; formaldehyde [PMID 27905399]; hydrogen peroxide [PMID 21179406]; ivermectin [PMID 32959892]; methyl methanesulfonate [PMID 23649840]; methylmercury chloride [PMID 23179753, 27188386]; methylparaben [PMID 31745603]; ozone [PMID 32699268, 32845096].
SREK1 is affected by perfluorooctane-1-sulfonic acid [PMID 27153767]; potassium dichromate [PMID 23718831]; ribonucleotide; torcetrapib [PMID 23228038]; valproic acid [PMID 21427059, 22083351, 23179753, 24383497, 25979313, 26272509 and 1 more]; volatile organic compound [PMID 32699268]; vorinostat [PMID 22083351].
SREK1 is in a complex with RORA.